Organism: Homo sapiens

Complexes listed under this subunit:
1. [this subunit] x5 [PDB; PDB:3drx, PDB:3dry, PDB:3drz]

Subunit: KCTD5